Increase, Protein oxidation leads to Decrease, Fatty acid beta-oxidation
Key event relationship 3634, AOP-Wiki
Upstream event: Increase, Protein oxidation
Downstream event: Decrease, Fatty acid beta-oxidation

Part of:
- Excessive reactive oxygen species leading to growth inhibition via fatty acid oxidation and cell injury/death (AOP 599)
- Excessive reactive oxygen species leading to growth inhibition via fatty acid oxidation and reduced cell growth (AOP 600)
- Excessive reactive oxygen species leading to growth inhibition via fatty acid oxidation and reduced cell proliferation (AOP 601)